OptFlux repository model iLC915: Oxidative phosphorylation
Organism: Komagataella phaffii GS115
14 reactions and 114 genes.

reaction | equation | compartment | EC | gene rule | PMID
ATPase | H2O_H2O + ATP_C10H16N5O13P3 => Orthophosphate_H3PO4 + ADP_C10H15N5O10P2 | Golgi apparatus | - | PAS_chr1-4_0325 or PAS_chr4_0662 | -
ATPase | H2O_H2O + ATP_C10H16N5O13P3 => Orthophosphate_H3PO4 + ADP_C10H15N5O10P2 | endoplasmic reticulum | - | ((PAS_chr2-1_0140 or PAS_chr3_0230) or PAS_chr3_0368) or PAS_FragD_0026 | -
ATPase | H2O_H2O + ATP_C10H16N5O13P3 => ADP_C10H15N5O10P2 + Orthophosphate_H3PO4 | cytoplasm | - | (((((((((((((((PAS_chr1-1_0087 or PAS_chr1-1_0187) or PAS_chr1-4_0051) or PAS_chr1-4_0118) or PAS_FragB_0039) or PAS_chr2-2_0287) or PAS_chr2-2_0128) or PAS_chr3_0219) or PAS_chr3_0224) or PAS_chr3_0496) or PAS_chr3_0545) or PAS_chr4_0109) or PAS_chr4_0143) or PAS_chr4_0241) or PAS_chr4_0279) or PAS_chr4_0405) or PAS_chr4_0552 | -
ATPase | H2O_H2O + ATP_C10H16N5O13P3 => ADP_C10H15N5O10P2 + Orthophosphate_H3PO4 | cytoplasm | - | (((((((((((((((((((((((PAS_chr3_0342 or PAS_chr1-3_0195) or PAS_chr1-1_0002) or PAS_chr1-1_0054) or PAS_chr1-1_0079) or PAS_chr1-1_0114) or PAS_chr1-1_0117) or PAS_chr1-1_0299) or PAS_chr1-1_0428) or PAS_chr1-4_0233) or PAS_chr1-4_0519) or PAS_chr2-1_0011) or PAS_chr2-1_0807) or PAS_chr2-1_0057) or PAS_chr2-1_0813) or PAS_chr2-1_0710) or PAS_chr2-1_0756) or PAS_chr3_0342) or PAS_chr3_0731) or PAS_chr3_0881) or PAS_chr3_0918) or PAS_chr3_1006) or PAS_chr3_1091) or ((((PAS_chr4_0736 and PAS_chr4_0731) and PAS_chr4_0226) and PAS_chr4_0300) and PAS_chr4_0387)) or (PAS_chr4_0419 and PAS_chr4_0732) | -
Ubiquinol:ferricytochrome-c oxidoreductase | Ubiquinol [mitochondria] + 2 Ferricytochrome c_C42H44FeN8O8S2R4 [mitochondria] + 2 H+_H [mitochondria] => Ubiquinone [mitochondria] + 2 Ferrocytochrome c_C42H44FeN8O8S2R4 [mitochondria] + 2 H+_H [cytoplasm] | several | - | ((PAS_chr2-1_0850 and PAS_chr1-1_0322) and PAS_chr1-1_0322) and PAS_chr1-4_0313 | -
ATP phosphohydrolase (H+/K+-exchanging) | Orthophosphate_H3PO4 [mitochondria] + ADP_C10H15N5O10P2 [mitochondria] + 2 H+_H [cytoplasm] => ATP_C10H16N5O13P3 [mitochondria] + 3 H+_H [mitochondria] + H2O_H2O [mitochondria] | several | - | ((((((((PAS_chr1-1_0191 and PAS_chr1-1_0484) and PAS_chr1-4_0445) and PAS_chr1-4_0465) and PAS_chr2-1_0612) and PAS_chr2-2_0165) and PAS_chr3_0460) and PAS_chr3_1236) and PAS_chr3_1236) and PAS_chr4_0990 | -
Alternative oxidase | Ubiquinol + 0.5 Oxygen_O2 + 2 H+_H => Ubiquinone + H2O_H2O | mitochondria | - | PAS_chr3_0408 | -
diphosphate phosphohydrolase | Diphosphate_P2H4O7 + H2O_H2O => 2 Orthophosphate_H3PO4 + H+_H | mitochondria | - | PAS_chr1-3_0070 | -
Ferrocytochrome-c:oxygen oxidoreductase | 4 Ferrocytochrome c_C42H44FeN8O8S2R4 [mitochondria] + Oxygen_O2 [mitochondria] + 8 H+_H [mitochondria] => 4 Ferricytochrome c_C42H44FeN8O8S2R4 [mitochondria] + 2 H2O_H2O [mitochondria] + 4 H+_H [cytoplasm] | several | - | (((((((((((PAS_chr3_0824 and PAS_chr3_0615) and PAS_chr2-1_0363) and PAS_chr4_0422) and PAS_chr2-2_0266) and PAS_chr2-1_0115) and PAS_chr2-1_0226) and PAS_chr2-1_0344) and PAS_chr2-2_0092) and PAS_chr3_0428) and PAS_chr3_0745) and PAS_chr4_0449) and PAS_chr4_0744 | -
ATP phosphohydrolase (H+/K+-exchanging) | ADP_C10H15N5O10P2 [vacuole] + Orthophosphate_H3PO4 [vacuole] + 2 H+_H [cytoplasm] => ATP_C10H16N5O13P3 [vacuole] + H2O_H2O [vacuole] + 3 H+_H [vacuole] | several | - | (((((((((((PAS_chr3_0704 and PAS_chr4_0990) and PAS_chr1-1_0195) and PAS_chr3_1236) and PAS_chr2-1_0687) and PAS_c131_0021) and PAS_chr3_1040) and PAS_chr1-3_0066) and PAS_chr2-2_0227) and PAS_chr4_0255) and PAS_chr4_0674) and PAS_chr1-1_0309) and PAS_chr2-1_0246 | -
ATPase | ATP_C10H16N5O13P3 + H2O_H2O => Orthophosphate_H3PO4 + ADP_C10H15N5O10P2 | mitochondria | - | PAS_chr3_0365 or PAS_chr3_0402 | -
NADH:ubiquinone oxidoreductase | Ubiquinone + H+_H + NADH_C21H29N7O14P2 => Ubiquinol + NAD+_C21H28N7O14P2 | mitochondria | - | ((((((((((((((PAS_chr2-1_0456 and PAS_chr3_0808) and PAS_chr4_0120) and PAS_chr2-2_0366) and PAS_chr2-2_0235) and PAS_chr3_0585) and PAS_chr3_0619) and PAS_chr2-2_0462) and PAS_chr2-1_0359) and PAS_chr1-4_0575) and PAS_chr1-4_0371) and PAS_chr4_0535) and PAS_chr4_0355) and PAS_chr3_1188) and PAS_chr4_0142) and PAS_chr1-4_0039 | -
Succinate reductase | FAD_C27H33N9O15P2 + Succinate_C4H6O4 <=> FADH2_C27H35N9O15P2 + Fumarate_C4H4O4 | mitochondria | - | PAS_chr3_0225 | -
Succinate reductase | Ubiquinone + FADH2_C27H35N9O15P2 => Ubiquinol + FAD_C27H33N9O15P2 | mitochondria | - | (((PAS_chr3_1111 and PAS_chr2-2_0283) and PAS_chr4_0733) and PAS_chr1-4_0487) and PAS_chr3_0424 | -

Genes: PAS_chr2-1_0850, PAS_chr1-1_0322, PAS_chr1-4_0313, PAS_chr3_0408, PAS_chr1-1_0191, PAS_chr1-1_0484, PAS_chr1-4_0445, PAS_chr1-4_0465, PAS_chr2-1_0612, PAS_chr2-2_0165, PAS_chr3_0460, PAS_chr3_1236, PAS_chr4_0990, PAS_chr3_0704, PAS_chr1-1_0195, PAS_chr2-1_0687, PAS_c131_0021, PAS_chr3_1040, PAS_chr1-3_0066, PAS_chr2-2_0227, PAS_chr4_0255, PAS_chr4_0674, PAS_chr1-1_0309, PAS_chr2-1_0246, PAS_chr1-4_0325, PAS_chr4_0662, PAS_chr2-1_0140, PAS_chr3_0230, PAS_chr3_0368, PAS_FragD_0026, PAS_chr1-1_0087, PAS_chr1-1_0187, PAS_chr1-4_0051, PAS_chr1-4_0118, PAS_FragB_0039, PAS_chr2-2_0287, PAS_chr2-2_0128, PAS_chr3_0219, PAS_chr3_0224, PAS_chr3_0496, PAS_chr3_0545, PAS_chr4_0109, PAS_chr4_0143, PAS_chr4_0241, PAS_chr4_0279, PAS_chr4_0405, PAS_chr4_0552, PAS_chr1-3_0070, PAS_chr3_0342, PAS_chr1-3_0195, PAS_chr1-1_0002, PAS_chr1-1_0054, PAS_chr1-1_0079, PAS_chr1-1_0114, PAS_chr1-1_0117, PAS_chr1-1_0299, PAS_chr1-1_0428, PAS_chr1-4_0233, PAS_chr1-4_0519, PAS_chr2-1_0011, PAS_chr2-1_0807, PAS_chr2-1_0057, PAS_chr2-1_0813, PAS_chr2-1_0710, PAS_chr2-1_0756, PAS_chr3_0731, PAS_chr3_0881, PAS_chr3_0918, PAS_chr3_1006, PAS_chr3_1091, PAS_chr4_0736, PAS_chr4_0731, PAS_chr4_0226, PAS_chr4_0300, PAS_chr4_0387, PAS_chr4_0419, PAS_chr4_0732, PAS_chr3_0365, PAS_chr3_0402, PAS_chr3_0225, PAS_chr3_1111, PAS_chr2-2_0283, PAS_chr4_0733, PAS_chr1-4_0487, PAS_chr3_0424, PAS_chr3_0824, PAS_chr3_0615, PAS_chr2-1_0363, PAS_chr4_0422, PAS_chr2-2_0266, PAS_chr2-1_0115, PAS_chr2-1_0226, PAS_chr2-1_0344, PAS_chr2-2_0092, PAS_chr3_0428, PAS_chr3_0745, PAS_chr4_0449, PAS_chr4_0744, PAS_chr2-1_0456, PAS_chr3_0808, PAS_chr4_0120, PAS_chr2-2_0366, PAS_chr2-2_0235, PAS_chr3_0585, PAS_chr3_0619, PAS_chr2-2_0462, PAS_chr2-1_0359, PAS_chr1-4_0575, PAS_chr1-4_0371, PAS_chr4_0535, PAS_chr4_0355, PAS_chr3_1188, PAS_chr4_0142, PAS_chr1-4_0039